Reactions and enzymes of one metabolic pathway
- anthocyanidin 3-O-glucoside 2'''-O-xylosyltransferase (EC 2.4.2.51) [Arabidopsis thaliana A3G2XYLT]: UDP-alpha-D-xylose + cyanidin 3-O-beta-D-glucoside = UDP + cyanidin 3-O-beta-D-sambubioside
   note: natural substrates
   ids: MetaCyc RXN-15326; BRENDA BS422116
- anthocyanidin 3-O-glucoside 2'''-O-xylosyltransferase (EC 2.4.2.51) [Arabidopsis thaliana A3G2XYLT]: UDP-alpha-D-xylose + pelargonidin 3-O-beta-D-glucoside = UDP + pelargonidin 3-O-beta-D-sambubioside
   note: natural substrates
   ids: MetaCyc RXN-16777; BRENDA BS422119
-  (EC 2.3.1); anthocyanidin 3-O-glucoside 6''-O-acyltransferase (EC 2.3.1.215): 4-hydroxycinnamoyl-CoA + cyanidin 3-O-beta-D-glucoside = CoA + cyanidin 3-O-[6-O-(4-hydroxycinnamoyl)-beta-D-glucoside]
   note: natural substrates
   ids: KEGG R06544; MetaCyc RXN-15327,RXN-8204; BRENDA BS422599
- anthocyanidin 3-O-glucoside 6''-O-acyltransferase (EC 2.3.1.215): caffeoyl-CoA + cyanidin 3-O-beta-D-glucoside = CoA + cyanidin 3-O-[6-O-caffeoyl-beta-D-glucoside]
   note: natural substrates
   ids: KEGG R07928; MetaCyc RXN-16783; BRENDA BS423093
-  (EC 2.3.1); anthocyanidin 3-O-glucoside 6''-O-acyltransferase (EC 2.3.1.215): Pelargonidin 3-O-glucoside + Caffeoyl-CoA <=> Pelargonidin 3-O-(6-caffeoyl-beta-D-glucoside) + CoA
   note: natural substrates
   ids: KEGG R07873; MetaCyc RXN-7997
-  (EC 2.3.1); anthocyanidin 3-O-glucoside 6''-O-acyltransferase (EC 2.3.1.215): Pelargonidin 3-O-glucoside + p-Coumaroyl-CoA <=> Pelargonidin 3-(6-p-coumaroyl)glucoside + CoA
   note: natural substrates
   ids: KEGG R07927; MetaCyc RXN-7998
-  (EC 2.3.1): cyanidin 3-O-beta-D-sambubioside + (E)-4-coumaroyl-CoA + H+ = cyanidin 3-O-[6-O-(4-coumaroyl)]-beta-D-sambubioside + coenzyme A
   note: natural substrates
   ids: MetaCyc RXN-15329
-  (EC 2.3.1): pelargonidin 3-O-beta-D-sambubioside + (E)-4-coumaroyl-CoA = pelargonidin 3-O-beta-D-(4-coumaroyl)-sambubioside + coenzyme A
   note: natural substrates
   ids: MetaCyc RXN-16781
-  (EC 2.3.1): pelargonidin 3-O-beta-D-sambubioside + (E)-caffeoyl-CoA + H+ = pelargonidin 3-O-beta-D-(caffeoyl)-sambubioside + coenzyme A
   note: natural substrates
   ids: MetaCyc RXN-16782
-  (EC 2.3.1): cyanidin 3-O-beta-D-sambubioside + (E)-caffeoyl-CoA + H+ = cyanidin 3-O-beta-D-(caffeoyl)-sambubioside + coenzyme A
   note: natural substrates
   ids: MetaCyc RXN-16784
Gene names in square brackets are Swiss-Prot proteins with that EC number.

Pathway: anthocyanidin acylglucoside and acylsambubioside biosynthesis (MetaCyc pathway; reactions matched in BKMS-react)